pyruvate fermentation to acetate II

Source: MetaCyc pathway diagram

Identifier: PWY-5482

Processes:
1. coenzyme A + NAD+ + pyruvate <=> NADH + CO2 + acetyl-CoA
   catalysed by: pyruvate dehydrogenase complex (PdhA, PdhB, PdhD, PdhC); pyruvate dehydrogenase complex (pyruvate dehydrogenase E1 component β subunit, PDC-E2, dihydrolipoyl dehydrogenase monomer, pyruvate dehydrogenase E1 component α subunit (somatic), E3BP); pyruvate dehydrogenase complex (dihydrolipoyl dehydrogenase subunit, dihydrolipoyl dehydrogenase-binding protein, PDHA1, dihydrolipoyllysine-residue acetyltransferase, pyruvate dehydrogenase β subunit); pyruvate dehydrogenase complex (dihydrolipoyl dehydrogenase, pyruvate dehydrogenase, dihydrolipoyl transacetylase) (needs or is activated by palmitate [chloroplast], Mg2+ [chloroplast]) (inhibited by NADH [chloroplast], oleate [chloroplast], acetyl-CoA [chloroplast]); pyruvate dehydrogenase complex (pyruvate dehydrogenase dihydrolipoamide dehydrogenase component, pyruvate dehydrogenase dihydrolipoamide acetyltransferase component, pyruvate dehydrogenase component E1β subunit, pyruvate dehydrogenase component E1α subunit, pyruvate dehydrogenase dihydrolipoamide dehydrogenase binding protein); pyruvate dehydrogenase complex (PdhA, PdhC, PdhD, PdhB); pyruvate dehydrogenase (AceE, Lpd, AceF)
2. phosphate + acetyl-CoA <=> coenzyme A + acetyl phosphate
   catalysed by: EutD (needs or is activated by pyruvate); Pta; Pta (needs or is activated by pyruvate, phosphoenolpyruvate) (inhibited by NADH, ADP, ATP, NADPH, phosphoenolpyruvate, pyruvate); Pta [plasma membrane] (needs or is activated by K+ [plasma membrane]) (inhibited by phosphate [plasma membrane], Na+ [plasma membrane], sulfate [plasma membrane], arsenate [plasma membrane]); phosphate acetyltransferase; Pta (needs or is activated by ammonium, K+) (inhibited by Na+); phosphotransacetylase; Cre09.g396650.t1.1 [chloroplast]; Pta (needs or is activated by ammonium chloride, Mg2+) (inhibited by ammonium sulfate); PduL
3. acetyl phosphate + ADP <=> ATP + acetate
   catalysed by: acetate kinase; AckA (needs or is activated by Mg2+) (inhibited by p-chloromercuribenzoate); AckA; acetate kinase (needs or is activated by Mg2+); PurT; AckA (needs or is activated by Mn2+) (inhibited by Hg2+, p-hydroxymercuribenzoate); 129982 [chloroplast]; Ack (needs or is activated by Mg2+) (inhibited by phenylglyoxal, diethylpyrocarbonate); EutQ; EutP
